# nitrate / nitrite transporter NarU (Nitrite extrusion protein 2, narU, UniProt P37758)

Organism: Escherichia coli K-12

## Transport
Nitrate: Periplasmic Space => Cytosol; Nitrite: Periplasmic Space <= Cytosol; transporter in Inner Membrane

## Function
Involved in transmembrane transport. Involved in excretion of nitrite produced by the dissimilatory reduction of nitrate.